Ubiquinone biosynthesis in Aromatoleum aromaticum (strain DSM 19018 / LMG 30748 / EbN1) (Azoarcus sp. (strain EbN1))

Class: Cofactor biosynthesis

Member: 3-demethoxyubiquinol 3-hydroxylase, gene coq7 (AZOSEA05040), UniProt Q5P7T5, EC 1.14.99.60
  a 5-methoxy-2-methyl-3-(all-trans-polyprenyl)benzene-1,4-diol + AH2 + O2 = a 3-demethylubiquinol + A + H2O [RHEA:50908]
  Cofactors: Fe cation
  Location: Cell membrane; Peripheral membrane protein
  Function: Catalyzes the hydroxylation of 2-nonaprenyl-3-methyl-6-methoxy-1,4-benzoquinol during ubiquinone biosynthesis.
  Evidence for the pathway: by sequence model
Member: 4-hydroxybenzoate octaprenyltransferase, gene ubiA (AZOSEA12670), UniProt Q5P5M0, EC 2.5.1.39
  all-trans-octaprenyl diphosphate + 4-hydroxybenzoate = 4-hydroxy-3-(all-trans-octaprenyl)benzoate + diphosphate [RHEA:27782]
  Cofactors: Mg(2+)
  Location: Cell inner membrane; Multi-pass membrane protein
  Evidence for the pathway: by sequence model
Member: Probable chorismate pyruvate-lyase, gene ubiC (AZOSEA12680), UniProt Q5P5L9, EC 4.1.3.40
  chorismate = 4-hydroxybenzoate + pyruvate [RHEA:16505]
  Location: Cytoplasm
  Evidence for the pathway: by sequence model
Member: 3-octaprenyl-4-hydroxybenzoate carboxy-lyase, gene ubiD (AZOSEA12610), UniProt Q5P5M6, EC 4.1.1.98
  a 4-hydroxy-3-(all-trans-polyprenyl)benzoate + H(+) = a 2-(all-trans-polyprenyl)phenol + CO2 [RHEA:41680]
  Cofactors: prenylated FMN, Mn(2+)
  Location: Cell membrane; Peripheral membrane protein
  Function: Catalyzes the decarboxylation of 3-octaprenyl-4-hydroxy benzoate to 2-octaprenylphenol, an intermediate step in ubiquinone biosynthesis.
  Evidence for the pathway: by sequence model
Member: Ubiquinone biosynthesis O-methyltransferase, gene ubiG (AZOSEA04960), UniProt Q5P7U3, EC 2.1.1.222, 2.1.1.64
  a 3-demethylubiquinol + S-adenosyl-L-methionine = a ubiquinol + S-adenosyl-L-homocysteine + H(+) [RHEA:44380]
  a 3-(all-trans-polyprenyl)benzene-1,2-diol + S-adenosyl-L-methionine = a 2-methoxy-6-(all-trans-polyprenyl)phenol + S-adenosyl-L-homocysteine + H(+) [RHEA:31411]
  Evidence for the pathway: by sequence model
